Rosiglitazone
organism not stated, Comparative Toxicogenomics Database, MeSH D000077154

Rosiglitazone results in increased expression of:
- PPARG, SCD (PMID 17614770)

Rosiglitazone results in increased expression of protein:
- ADIPOQ (PMID 20415685)

Rosiglitazone affects the susceptibility to protein:
- INS (PMID 20415685)

Rosiglitazone results in decreased susceptibility to protein:
- INS (PMID 10813377)

Rosiglitazone binds to protein:
- PPARG (PMID 10813377)

Rosiglitazone results in increased activity of protein:
- PPARG (PMID 10799317)

Rosiglitazone affects the expression of:
- PTGS2 (PMID 17614770)

Rosiglitazone results in increased expression of mRNA:
- SOCS3 (PMID 17394460)

Rosiglitazone results in decreased phosphorylation of protein:
- STAT3 (PMID 17394460)

Rosiglitazone results in decreased secretion of protein:
- TNF (PMID 21484566)

Rosiglitazone results in increased activity of promoter:
- UCP1 (PMID 12414803)

Interactions in context:
- Rosiglitazone inhibits the reaction [AGT protein results in increased expression of AGER mRNA] (PMID 18711692)
- AGT protein results in decreased susceptibility to Rosiglitazone (PMID 22050182)
- Rosiglitazone inhibits the reaction [AGT protein affects the localization of RELA protein] (PMID 18711692)
- Rosiglitazone inhibits the reaction [AGT protein results in decreased abundance of 6-Ketoprostaglandin F1 alpha] (PMID 19451898)
- Rosiglitazone inhibits the reaction [AGT protein results in decreased expression of PPARG mRNA] (PMID 19451898)
- Rosiglitazone inhibits the reaction [AGT protein results in decreased expression of PPARG protein] (PMID 19451898)
- Rosiglitazone inhibits the reaction [AGT protein results in increased expression of CXCL10 protein] (PMID 19451898)
- Rosiglitazone inhibits the reaction [AGT protein results in increased expression of MMP9 mRNA] (PMID 19451898)
- Rosiglitazone inhibits the reaction [AGT protein results in increased expression of MMP9 protein] (PMID 19451898)
- Rosiglitazone inhibits the reaction [AGT protein results in increased expression of RELA mRNA] (PMID 18711692)
- Rosiglitazone inhibits the reaction [AGT protein results in increased expression of TLR4 mRNA] (PMID 19451898)
- Rosiglitazone inhibits the reaction [AGT protein results in increased expression of TLR4 protein] (PMID 19451898)
- Rosiglitazone inhibits the reaction [AGT protein results in increased expression of TNF protein] (PMID 19451898)
- Rosiglitazone inhibits the reaction [AGT protein results in increased phosphorylation of MAPK1 protein] (PMID 19451898)
- Rosiglitazone inhibits the reaction [AGT protein results in increased phosphorylation of MAPK3 protein] (PMID 19451898)
- Rosiglitazone inhibits the reaction [AGT protein results in increased secretion of IL6 protein] (PMID 18711692)
- Rosiglitazone promotes the reaction [2-(2-amino-3-methoxyphenyl)-4H-1-benzopyran-4-one inhibits the reaction [AGT protein results in increased expression of TLR4 protein]] (PMID 19451898)
- Rosiglitazone promotes the reaction [AGT protein results in increased expression of AGTR2 mRNA] (PMID 21269478)
- Rosiglitazone promotes the reaction [AGT protein results in increased expression of AGTR2 protein] (PMID 21269478)
- TLR4 mRNA affects the reaction [Rosiglitazone inhibits the reaction [AGT protein results in decreased abundance of 6-Ketoprostaglandin F1 alpha]] (PMID 19451898)
- TLR4 mRNA affects the reaction [Rosiglitazone inhibits the reaction [AGT protein results in increased expression of MMP9 protein]] (PMID 19451898)
- TLR4 mRNA affects the reaction [Rosiglitazone inhibits the reaction [AGT protein results in increased expression of PPARG protein]] (PMID 19451898)
- TLR4 mRNA affects the reaction [Rosiglitazone inhibits the reaction [AGT protein results in increased expression of TNF protein]] (PMID 19451898)
- TLR4 protein affects the reaction [Rosiglitazone inhibits the reaction [AGT protein results in increased expression of TNF protein]] (PMID 19451898)
- Rosiglitazone inhibits the reaction [IFNG protein results in increased expression of CCL2 mRNA] (PMID 12584205)
- Rosiglitazone inhibits the reaction [TGFB1 protein results in increased expression of CCN2 mRNA] (PMID 19764552)
- Rosiglitazone inhibits the reaction [TGFB1 protein results in increased expression of CCN2 protein] (PMID 19764552)
- Rosiglitazone inhibits the reaction [TGFB1 protein results in increased expression of COL1A1 mRNA] (PMID 19147827)
- Rosiglitazone inhibits the reaction [TGFB1 protein results in increased expression of COL1A2 mRNA] (PMID 19147827)
- Rosiglitazone binds to and results in increased activity of CREB1 protein (PMID 22070604)
- Rosiglitazone inhibits the reaction [IFNG protein results in increased expression of CXCL10 mRNA] (PMID 12584205)
- [Rosiglitazone binds to PPARG protein] which affects the localization of EP300 protein (PMID 10871190)
- GSK3B affects the reaction [Rosiglitazone inhibits the reaction [TNF protein results in increased activity of MMP9 protein]] (PMID 19201691)
- GSK3B protein mutant form affects the reaction [Rosiglitazone inhibits the reaction [TNF protein affects the localization of RELA protein]] (PMID 19201691)
- Rosiglitazone affects the reaction [PDGFB protein results in increased phosphorylation of GSK3B protein] (PMID 19201691)
- Rosiglitazone inhibits the reaction [IFNG protein results in increased expression of IL1B mRNA] (PMID 12584205)
- Rosiglitazone inhibits the reaction [IFNG protein results in increased expression of NOS2 mRNA] (PMID 21490083)
- Rosiglitazone inhibits the reaction [IFNG protein results in increased expression of PTGS2 mRNA] (PMID 21490083)
- Rosiglitazone inhibits the reaction [IFNG protein results in increased expression of TNF mRNA] (PMID 12584205)
- Rosiglitazone inhibits the reaction [IFNG protein results in increased phosphorylation of JAK1 protein] (PMID 12584205)
- Rosiglitazone inhibits the reaction [IFNG protein results in increased phosphorylation of JAK2 protein] (PMID 12584205)
- Rosiglitazone inhibits the reaction [IFNG protein results in increased phosphorylation of STAT1 protein] (PMID 12584205)
- Rosiglitazone inhibits the reaction [IFNG protein results in increased phosphorylation of STAT3 protein] (PMID 12584205)
- Rosiglitazone inhibits the reaction [IL1B protein affects the localization of RXRA protein] (PMID 17107731)
- Rosiglitazone inhibits the reaction [IL1B protein results in decreased expression of RXRA protein] (PMID 17107731)
- Rosiglitazone promotes the reaction [IL1B protein results in increased expression of IL1RN mRNA] (PMID 15751073)
- Rosiglitazone promotes the reaction [IL1B protein results in increased secretion of IL1RN protein] (PMID 15751073)
- 2-chloro-5-nitrobenzanilide inhibits the reaction [Rosiglitazone promotes the reaction [PPARG protein results in increased activity of INSIG1 promoter]] (PMID 15073165)
- 2-chloro-5-nitrobenzanilide inhibits the reaction [Rosiglitazone promotes the reaction [RXRA protein results in increased activity of INSIG1 promoter]] (PMID 15073165)
- Rosiglitazone promotes the reaction [PPARG protein results in increased activity of INSIG1 promoter] (PMID 15073165)
- Rosiglitazone promotes the reaction [RXRA protein results in increased activity of INSIG1 promoter] (PMID 15073165)
- 2-(2-amino-3-methoxyphenyl)-4H-1-benzopyran-4-one inhibits the reaction [LEP protein inhibits the reaction [Rosiglitazone results in increased expression of PPARG mRNA]] (PMID 21352814)
- fludarabine inhibits the reaction [LEP protein inhibits the reaction [Rosiglitazone results in increased expression of PPARG mRNA]] (PMID 21352814)
- LEP protein inhibits the reaction [Rosiglitazone results in increased expression of PPARG mRNA] (PMID 21352814)
- Rosiglitazone binds to and results in increased activity of MED1 protein (PMID 22070604)
- Rosiglitazone inhibits the reaction [TNF protein results in increased activity of MMP9 protein] (PMID 19201691)
- Rosiglitazone promotes the reaction [NCOA6 protein binds to PPARG protein] (PMID 30920877)
- Rosiglitazone binds to and results in increased activity of PDE7A protein (PMID 19201691)
- 2-chloro-5-nitrobenzanilide inhibits the reaction [Rosiglitazone binds to and results in increased activity of PPARG protein] (PMID 24025786)
- bisphenol A diglycidyl ether inhibits the reaction [Rosiglitazone binds to and results in increased activity of PPARG protein] (PMID 10636887)
- PD 068235 inhibits the reaction [Rosiglitazone results in increased activity of PPARG protein] (PMID 11416043)
- Resveratrol inhibits the reaction [Rosiglitazone binds to PPARG protein] (PMID 24796862)
- Rosiglitazone binds to and affects the activity of PPARG protein (PMID 12897060)
- Rosiglitazone binds to and results in increased activity of PPARG protein (PMID 10393202, 10529360, 10636887)
- Rosiglitazone binds to [PPARG protein binds to RXRA protein] (PMID 10882139)
- [Rosiglitazone binds to PPARG protein] which binds to RXRA protein (PMID 15715931)
- Rosiglitazone promotes the reaction [PPARGC1A protein binds to PPARG protein] (PMID 30920877)
- Rosiglitazone results in increased activity of [RXRA protein binds to PPARG protein] (PMID 11752099)
- Rosiglitazone binds to and results in increased activity of PPARGC1A protein (PMID 22070604)
- Rosiglitazone inhibits the reaction [TNF protein affects the localization of RELA protein] (PMID 19201691)
- Rosiglitazone binds to and results in increased activity of SRC protein (PMID 22070604)

Effects on cell and tissue processes:
- Diclofenac inhibits the reaction [Rosiglitazone results in increased cell differentiation], in Adipocytes (PMID 17614770)
- Rosiglitazone results in increased cell differentiation, in Adipocytes (PMID 17614770)
- Rosiglitazone results in decreased regulation of blood pressure (PMID 12571610)
